MNXR198114: reaction in the MetaNetX namespace

Reaction: UDP + pelargonidin 3-O-rutinoside + H(+) = UDP-beta-L-rhamnose + pelargonidin 3-O-beta-D-glucoside
Mass and charge balanced.
Compounds:
- UDP (MNXM1102128; chebi:58223), C9H11N2O12P2, charge -3, SMILES O=C1C=CN([C@@H]2O[C@H](COP(=O)([O-])OP(=O)([O-])[O-])[C@@H](O)[C@H]2O)C(=O)N1
- pelargonidin 3-O-rutinoside (MNXM1368877; chebi:60048), C27H30O14, charge 0, SMILES C[C@@H]1O[C@@H](OC[C@H]2O[C@@H](OC3=CC4=C([O-])C=C(O)C=C4[O+]=C3C3=CC=C(O)C=C3)[C@H](O)[C@@H](O)[C@@H]2O)[C@H](O)[C@H](O)[C@H]1O
- H(+) (MNXM1; mnx:PROTON), H, charge 1, SMILES [H+]
- UDP-beta-L-rhamnose (MNXM1104675; chebi:83836), C15H22N2O16P2, charge -2, SMILES C[C@@H]1O[C@H](OP(=O)([O-])OP(=O)([O-])OC[C@H]2O[C@@H](N3C=CC(=O)NC3=O)[C@H](O)[C@@H]2O)[C@H](O)[C@H](O)[C@H]1O
- pelargonidin 3-O-beta-D-glucoside (MNXM1368463; chebi:144778), C21H20O10, charge 0, SMILES [O-]C1=C2C=C(O[C@@H]3O[C@H](CO)[C@@H](O)[C@H](O)[C@H]3O)C(C3=CC=C(O)C=C3)=[O+]C2=CC(O)=C1
EC numbers: 2.4.1; 2.4.1.-

The same reaction in each source database:
- KEGG R06802: Pelargonidin 3-O-glucoside + UDP-L-rhamnose <=> Pelargonidin 3-O-rutinoside + UDP
- MetaCyc RXN-7830: UDP-beta-L-rhamnose + pelargonidin-3-O-beta-D-glucoside => pelargonidin-3-O-rutinoside + UDP + H+
